Ang II activates the Notch1/Snail signaling, which is responsible for the pathogenesis of proteinuria in diabetic nephropathy
Angiotensin II Contributes to Diabetic Renal Dysfunction in Rodents and Humans via Notch1/Snail Pathway. Elena Gagliardini, et al. Am J Pathol. 2013 Jul;183(1):119-130. PMC3703549, F8

Ang II activates the Notch1/Snail signaling, which is responsible for the pathogenesis of proteinuria in diabetic nephropathy. Schematic drawing summarizes the molecular pathway by which Ang II, after binding with angiotensin type 1 receptor (AT1R), induces increased activation of Notch1. The active Notch1 (ICN1) via the downstream target gene, HES1, increases the expression of Snail and its translocation into the nucleus, leading to nephrin down-regulation. This series of events is responsible for the molecular podocyte lesions and loss of the glomerular permeability in diabetes.

Possible Homo sapiens genes, matched automatically to the figure's text: AR, NOTCH1, HES1
